EC 3.4.21.100: sedolisin (BRENDA)
Reaction: Hydrolysis of the B chain of insulin at -Glu13-/-Ala-, -Leu15-/-Tyr- and -Phe25-/-Tyr-, and angiotensin I at -Tyr4-/-Ile-. A good synthetic substrate is Lys-Pro-Ile-Glu-Phe-/-Phe(NO2)-Arg-Leu
Class: Hydrolases > Acting on peptide bonds (peptidases) > Serine endopeptidases
Synonyms: EC 3.4.23.37, grifolisin, PCP, Pepstatin-insensitive carboxyl proteinase, PSCP, pseudomonalisin, pseudomonapepsin, Pseudomonas serine-carboxyl proteinase, Pseudomonas sp. pepstatin-insensitive carboxyl proteinase, scytalidolisin, scytalidopepsin A, SedA, SedB, SedC, SedD, sedolisin

Protein in Pseudomonas sp.: No. 101 [Oda 1989, Oda 1987, Oda 1992]; 101 [Wlodawer 2003, Ito 1999]; studied in [Wlodawer 2004, Narutaki 1999]; pcp (P42790) [Wlodawer 2001a, Oyama 1999, Wlodawer 2001b, Xu 2011]
Substrates and products in Pseudomonas sp.: Acid-denatured hemoglobin + H2O -> ? [Oda 1987]; casein + H2O -> ? [Oda 1987]; Lys-Pro-Ala-Asp-Phe-4-nitrophenylalanine-Arg-Leu + H2O -> Lys-Pro-Ala-Asp-Phe + 4-nitrophenylalanine-Arg-Leu [Oda 1992]; Lys-Pro-Ala-Lys-Leu-4-nitrophenylalanine-Arg-Leu + H2O -> Lys-Pro-Ala-Lys-Leu + 4-nitrophenylalanine-Arg-Leu [Oda 1992]; Lys-Pro-Ala-Lys-Phe-4-nitrophenylalanine-Arg-Leu + H2O -> Lys-Pro-Ala-Lys-Phe + 4-nitrophenylalanine-Arg-Leu [Oda 1992]; Lys-Pro-Asn-Gln-Phe-4-nitrophenylalanine-Arg-Leu + H2O -> Lys-Pro-Asn-Gln-Phe + 4-nitrophenylalanine-Arg-Leu [Oda 1992]; Lys-Pro-Ile-Glu-Phe-(4-nitro)Phe-Arg-Leu + H2O -> Lys-Pro-Ile-Glu-Phe + (4-nitro)Phe-Arg-Leu [Oda 1992]; Lys-Pro-Val-Ser-Tyr-4-nitrophenylalanine-Arg-Leu + H2O -> Lys-Pro-Val-Ser-Tyr + 4-nitrophenylalanine-Arg-Leu [Oda 1992]; substrate specificity against synthetic substrates: synthetic substrates with general structure P5-P4-P3-P2-P1*(4-nitro)Phe-Arg-Leu. The nature of the residue occupying the P2, P3 and P4 position as well as P1 position has strong influence on kinetic parameters [Oda 1992]; Ser-Pro-Ala-Lys-Phe-(4-nitro)Phe-Arg-Leu + H2O -> Ser-Pro-Ala-Lys-Phe + (4-nitro)Phe-Arg-Leu [Oda 1992]; Mca-Lys-Pro-Pro-Leu-Glu-Tyr-Arg-Leu-Gly-Lys(DNP)-Gly + H2O -> Mca-Lys-Pro-Pro-Leu-Glu + Tyr-Arg-Leu-Gly-Lys(DNP)-Gly [Wlodawer 2004]; Lys-Pro-Ala-Glu-Phe-p-nitrophenylalanine-Arg-Leu + H2O -> Lys-Pro-Ala-Glu-Phe + p-nitrophenylalanine-Arg-Leu [Narutaki 1999]; Lys-Pro-Arg-Glu-Phe-p-nitrophenylalanine-Arg-Leu + H2O -> Lys-Pro-Arg-Glu-Phe + p-nitrophenylalanine-Arg-Leu [Narutaki 1999]; Lys-Pro-Asn-Glu-Phe-p-nitrophenylalanine-Arg-Leu + H2O -> Lys-Pro-Asn-Glu-Phe + p-nitrophenylalanine-Arg-Leu [Narutaki 1999]; Lys-Pro-Asp-Glu-Phe-p-nitrophenylalanine-Arg-Leu + H2O -> Lys-Pro-Asp-Glu-Phe + p-nitrophenylalanine-Arg-Leu [Narutaki 1999]; Lys-Pro-Gln-Glu-Phe-p-nitrophenylalanine-Arg-Leu + H2O -> Lys-Pro-Gln-Glu-Phe + p-nitrophenylalanine-Arg-Leu [Narutaki 1999]; Lys-Pro-Glu-Glu-Phe-p-nitrophenylalanine-Arg-Leu + H2O -> Lys-Pro-Glu-Glu-Phe + p-nitrophenylalanine-Arg-Leu [Narutaki 1999]; Lys-Pro-Ile-Ala-Phe-p-nitrophenylalanine-Arg-Leu + H2O -> Lys-Pro-Ile-Ala-Phe + p-nitrophenylalanine-Arg-Leu [Narutaki 1999]; Lys-Pro-Ile-Arg-Phe-p-nitrophenylalanine-Arg-Leu + H2O -> Lys-Pro-Ile-Arg-Phe + p-nitrophenylalanine-Arg-Leu [Narutaki 1999]; Lys-Pro-Ile-Asn-Phe-p-nitrophenylalanine-Arg-Leu + H2O -> Lys-Pro-Ile-Asn-Phe + p-nitrophenylalanine-Arg-Leu [Narutaki 1999]; Lys-Pro-Ile-Asp-Phe-p-nitrophenylalanine-Arg-Leu + H2O -> Lys-Pro-Ile-Asp-Phe + p-nitrophenylalanine-Arg-Leu [Narutaki 1999]
Substrates and products in Pseudomonas sp.: Lys-Pro-Ile-Gln-Phe-p-nitrophenylalanine-Arg-Leu + H2O -> Lys-Pro-Ile-Gln-Phe + p-nitrophenylalanine-Arg-Leu [Narutaki 1999]; Lys-Pro-Ile-Glu-Phe-p-nitrophenylalanine-Ala-Leu + H2O -> Lys-Pro-Ile-Glu-Phe + p-nitrophenylalanine-Ala-Leu [Narutaki 1999]; Lys-Pro-Ile-Glu-Phe-p-nitrophenylalanine-Arg-Ala + H2O -> Lys-Pro-Ile-Glu-Phe + p-nitrophenylalanine-Arg-Ala [Narutaki 1999]; Lys-Pro-Ile-Glu-Phe-p-nitrophenylalanine-Arg-Arg + H2O -> Lys-Pro-Ile-Glu-Phe + p-nitrophenylalanine-Arg-Arg [Narutaki 1999]; Lys-Pro-Ile-Glu-Phe-p-nitrophenylalanine-Arg-Asp + H2O -> Lys-Pro-Ile-Glu-Phe + p-nitrophenylalanine-Arg-Asp [Narutaki 1999]; Lys-Pro-Ile-Glu-Phe-p-nitrophenylalanine-Arg-Ile + H2O -> Lys-Pro-Ile-Glu-Phe + p-nitrophenylalanine-Arg-Ile [Narutaki 1999]; Lys-Pro-Ile-Glu-Phe-p-nitrophenylalanine-Arg-Leu + H2O -> Lys-Pro-Ile-Glu-Phe + p-nitrophenylalanine-Arg-Leu [Narutaki 1999]; Lys-Pro-Ile-Glu-Phe-p-nitrophenylalanine-Arg-Phe + H2O -> Lys-Pro-Ile-Glu-Phe + p-nitrophenylalanine-Arg-Phe [Narutaki 1999]; Lys-Pro-Ile-Glu-Phe-p-nitrophenylalanine-Arg-Ser + H2O -> Lys-Pro-Ile-Glu-Phe + p-nitrophenylalanine-Arg-Ser [Narutaki 1999]; Lys-Pro-Ile-Glu-Phe-p-nitrophenylalanine-Arg-Tyr + H2O -> Lys-Pro-Ile-Glu-Phe + p-nitrophenylalanine-Arg-Tyr [Narutaki 1999]; Lys-Pro-Ile-Glu-Phe-p-nitrophenylalanine-Arg-Val + H2O -> Lys-Pro-Ile-Glu-Phe + p-nitrophenylalanine-Arg-Val [Narutaki 1999]; Lys-Pro-Ile-Glu-Phe-p-nitrophenylalanine-Asn-Leu + H2O -> Lys-Pro-Ile-Glu-Phe + p-nitrophenylalanine-Asn-Leu [Narutaki 1999]; Lys-Pro-Ile-Glu-Phe-p-nitrophenylalanine-Asp-Leu + H2O -> Lys-Pro-Ile-Glu-Phe + p-nitrophenylalanine-Asp-Leu [Narutaki 1999]; Lys-Pro-Ile-Glu-Phe-p-nitrophenylalanine-Glu-Leu + H2O -> Lys-Pro-Ile-Glu-Phe + p-nitrophenylalanine-Glu-Leu [Narutaki 1999]; Lys-Pro-Ile-Glu-Phe-p-nitrophenylalanine-Ile-Leu + H2O -> Lys-Pro-Ile-Glu-Phe + p-nitrophenylalanine-Ile-Leu [Narutaki 1999]; Lys-Pro-Ile-Glu-Phe-p-nitrophenylalanine-Leu-Leu + H2O -> Lys-Pro-Ile-Glu-Phe + p-nitrophenylalanine-Leu-Leu [Narutaki 1999]; Lys-Pro-Ile-Glu-Phe-p-nitrophenylalanine-Lys-Leu + H2O -> Lys-Pro-Ile-Glu-Phe + p-nitrophenylalanine-Lys-Leu [Narutaki 1999]; Lys-Pro-Ile-Glu-Phe-p-nitrophenylalanine-Ser-Leu + H2O -> Lys-Pro-Ile-Glu-Phe + p-nitrophenylalanine-Ser-Leu [Narutaki 1999]; Lys-Pro-Ile-Glu-Phe-p-nitrophenylalanine-Val-Leu + H2O -> Lys-Pro-Ile-Glu-Phe + p-nitrophenylalanine-Val-Leu [Narutaki 1999]; Lys-Pro-Ile-His-Phe-p-nitrophenylalanine-Arg-Leu + H2O -> Lys-Pro-Ile-His-Phe + p-nitrophenylalanine-Arg-Leu [Narutaki 1999]
Substrates and products in Pseudomonas sp.: Lys-Pro-Ile-Ile-Phe-p-nitrophenylalanine-Arg-Leu + H2O -> Lys-Pro-Ile-Ile-Phe + p-nitrophenylalanine-Arg-Leu [Narutaki 1999]; Lys-Pro-Ile-Leu-Phe-p-nitrophenylalanine-Arg-Leu + H2O -> Lys-Pro-Ile-Leu-Phe + p-nitrophenylalanine-Arg-Leu [Narutaki 1999]; Lys-Pro-Ile-Lys-Phe-p-nitrophenylalanine-Arg-Leu + H2O -> Lys-Pro-Ile-Lys-Phe + p-nitrophenylalanine-Arg-Leu [Narutaki 1999]; Lys-Pro-Ile-Nle-Phe-p-nitrophenylalanine-Arg-Leu + H2O -> Lys-Pro-Ile-Nle-Phe + p-nitrophenylalanine-Arg-Leu [Narutaki 1999]; Lys-Pro-Ile-Pro-Phe-p-nitrophenylalanine-Arg-Leu + H2O -> Lys-Pro-Ile-Pro-Phe + p-nitrophenylalanine-Arg-Leu [Narutaki 1999]; Lys-Pro-Ile-Ser-Phe-p-nitrophenylalanine-Arg-Leu + H2O -> Lys-Pro-Ile-Ser-Phe + p-nitrophenylalanine-Arg-Leu [Narutaki 1999]; Lys-Pro-Ile-Thr-Phe-p-nitrophenylalanine-Arg-Leu + H2O -> Lys-Pro-Ile-Thr-Phe + p-nitrophenylalanine-Arg-Leu [Narutaki 1999]; Lys-Pro-Ile-Val-Phe-p-nitrophenylalanine-Arg-Leu + H2O -> Lys-Pro-Ile-Val-Phe + p-nitrophenylalanine-Arg-Leu [Narutaki 1999]; Lys-Pro-Leu-Glu-Phe-p-nitrophenylalanine-Arg-Leu + H2O -> Lys-Pro-Leu-Glu-Phe + p-nitrophenylalanine-Arg-Leu [Narutaki 1999]; Lys-Pro-Lys-Glu-Phe-p-nitrophenylalanine-Arg-Leu + H2O -> Lys-Pro-Lys-Glu-Phe + p-nitrophenylalanine-Arg-Leu [Narutaki 1999]; Lys-Pro-Ser-Glu-Phe-p-nitrophenylalanine-Arg-Leu + H2O -> Lys-Pro-Ser-Glu-Phe + p-nitrophenylalanine-Arg-Leu [Narutaki 1999]; Lys-Pro-Thr-Glu-Phe-p-nitrophenylalanine-Arg-Leu + H2O -> Lys-Pro-Thr-Glu-Phe + p-nitrophenylalanine-Arg-Leu [Narutaki 1999]; Lys-Pro-Val-Glu-Phe-p-nitrophenylalanine-Arg-Leu + H2O -> Lys-Pro-Val-Glu-Phe + p-nitrophenylalanine-Arg-Leu [Narutaki 1999]; the best substrate of the type Lys-Pro-Ile(P3)-Glu(P2)-Phe-/-p-nitrophenylalanine-Arg(P2')-Leu(P3') has a Leu at the P2 position [Narutaki 1999]; Lys-Pro-Ala-Leu-Phe-p-nitrophenylalanine-Arg-Leu + H2O -> ? [Oyama 1999]; Leu-Leu-Glu-Phe-Leu + H2O -> Leu-Leu-Glu + Phe-Leu [Xu 2011]; sedolisin shows a relatively high activity on substrates with Glu at P1 site [Xu 2011]
Metals and ions in Pseudomonas sp.: Ca2+ (Ca2+-binding site) [Wlodawer 2003]; Ca2+ (necessary for the activity of the enzyme) [Wlodawer 2001a]
Inhibitors (-) in Pseudomonas sp.: not: pepstatin [Oda 1989, Oda 1992]; Tyrostatin [Oda 1989, Oda 1992, Wlodawer 2001a]; 1,2-epoxy-3-(4-nitrophenoxy)propane (modifies the enzyme with concomitant loss of activity) [Oda 1987]; HgCl2 (slight) [Oda 1987]; diazoacetyl-DL-norleucine methyl ester; diisopropyl fluorophosphate (1 mM); EDTA (1 mM); iodoacetic acid (1 mM); not: pepstatin; p-chloromercuribenzenesulfonic acid; phenyl methane sulfonyl fluoride (1 mM); Streptomyces pepsin inhibitor [Oda 1987]; PCMB (slight) [Oda 1987]; pseudo-iodotyrostatin (two molecules of the inhibitor are bound in the active site of the enzyme) [Wlodawer 2004]; acetyl-Ile-Ala-Phe [Wlodawer 2001a]; acetyl-Ile-Pro-Phe [Wlodawer 2001a]; chymostatin [Wlodawer 2001a]; iodotyrostatin [Wlodawer 2001a]; pseudo-iodotyrostatin [Wlodawer 2001a]; pseudo-tyrostatin [Wlodawer 2001a]; insensitive to pepstatin, diazoacetyl-DL-norleucine methyl ester and 1,2-epoxy-3(p-nitrophenoxy)propane [Ito 1999]; N,N'-dicyclohexylcarbodiimide (inhibitor binds to Asp140 and Glu222 of the enzyme, inactivation with pseudo-first-order kinetics, inactivation is prevented by a competitive inhibitor, tyrostatin) [Ito 1999]; not inhibited by pepstatin. The hydrophilic nature of the S2' subsite appears to be a distinguishing feature of pepstatin-insensitive carboxyl proteinases [Narutaki 1999]; iodotyrosine [Wlodawer 2001b]; pseudoiodotyrostatin [Xu 2011]
Ki in Pseudomonas sp.: 0.000006 mM for Tyrostatin [Wlodawer 2001a]; 0.000014 mM for pseudo-iodotyrostatin [Wlodawer 2001a]; 0.000032 mM for iodotyrostatin [Wlodawer 2001a]; 0.000045 mM for chymostatin [Wlodawer 2001a]; 0.000056 mM for pseudo-tyrostatin [Wlodawer 2001a]; 0.000415 mM for acetyl-Ile-Pro-Phe [Wlodawer 2001a]; 0.0006 mM for acetyl-Ile-Ala-Phe [Wlodawer 2001a]
KM in Pseudomonas sp.: overview: Km of synthetic substrates [Oda 1992]; 0.003 mM for Lys-Pro-Ile-Glu-Phe-(4-nitro)Phe-Arg-Leu [Oda 1992]; 0.013 mM for Lys-Pro-Ala-Asp-Phe-4-nitrophenylalanine-Arg-Leu [Oda 1992]; 0.019 mM for Lys-Pro-Val-Ser-Tyr-4-nitrophenylalanine-Arg-Leu [Oda 1992]; 0.052 mM for Lys-Pro-Ile-Glu-Phe-(4-nitro)Phe-Arg-Leu [Oda 1992]; 0.06 mM for Lys-Pro-Ala-Lys-Leu-4-nitrophenylalanine-Arg-Leu [Oda 1992]; 0.095 mM for Lys-Pro-Ala-Lys-Leu-4-nitrophenylalanine-Arg-Leu [Oda 1992]; 0.00012 mM for Mca-Lys-Pro-Pro-Leu-Glu-Tyr-Arg-Leu-Gly-Lys(DNP)-Gly [Wlodawer 2004]; 0.0037 mM for Lys-Pro-Ile-Glu-Phe-p-nitrophenylalanine-Arg-Ile (pH 3.5, 37°C) [Narutaki 1999]; 0.00422 mM for Lys-Pro-Ile-Leu-Phe-p-nitrophenylalanine-Arg-Leu (pH 3.5, 37°C) [Narutaki 1999]; 0.00542 mM for Lys-Pro-Ile-Glu-Phe-p-nitrophenylalanine-Arg-Arg (pH 3.5, 37°C) [Narutaki 1999]; 0.00547 mM for Lys-Pro-Ile-Glu-Phe-p-nitrophenylalanine-Arg-Val (pH 3.5, 37°C) [Narutaki 1999]; 0.00567 mM for Lys-Pro-Ile-Glu-Phe-p-nitrophenylalanine-Leu-Leu (pH 3.5, 37°C) [Narutaki 1999]; 0.00612 mM for Lys-Pro-Glu-Glu-Phe-p-nitrophenylalanine-Arg-Leu (pH 3.5, 37°C) [Narutaki 1999]; 0.00627 mM for Lys-Pro-Ile-Glu-Phe-p-nitrophenylalanine-Arg-Tyr (pH 3.5, 37°C) [Narutaki 1999]; 0.00697 mM for Lys-Pro-Ile-Glu-Phe-p-nitrophenylalanine-Arg-Ala (pH 3.5, 37°C) [Narutaki 1999]; 0.00713 mM for Lys-Pro-Ile-Nle-Phe-p-nitrophenylalanine-Arg-Leu (pH 3.5, 37°C) [Narutaki 1999]; 0.0074 mM for Lys-Pro-Ile-Glu-Phe-p-nitrophenylalanine-Arg-Phe (pH 3.5, 37°C) [Narutaki 1999]; 0.00782 mM for Lys-Pro-Ile-Val-Phe-p-nitrophenylalanine-Arg-Leu (pH 3.5, 37°C) [Narutaki 1999]; 0.00827 mM for Lys-Pro-Ile-Glu-Phe-p-nitrophenylalanine-Ala-Leu (pH 3.5, 37°C) [Narutaki 1999]; 0.00875 mM for Lys-Pro-Ser-Glu-Phe-p-nitrophenylalanine-Arg-Leu (pH 3.5, 37°C) [Narutaki 1999]; 0.00884 mM for Lys-Pro-Leu-Glu-Phe-p-nitrophenylalanine-Arg-Leu (pH 3.5, 37°C) [Narutaki 1999]; 0.00901 mM for Lys-Pro-Ile-Glu-Phe-p-nitrophenylalanine-Glu-Leu (pH 3.5, 37°C) [Narutaki 1999]; 0.00946 mM for Lys-Pro-Ile-Glu-Phe-p-nitrophenylalanine-Asp-Leu (pH 3.5, 37°C) [Narutaki 1999]; 0.00962 mM for Lys-Pro-Ile-Glu-Phe-p-nitrophenylalanine-Arg-Asp (pH 3.5, 37°C) [Narutaki 1999]; 0.00999 mM for Lys-Pro-Ile-Ser-Phe-p-nitrophenylalanine-Arg-Leu (pH 3.5, 37°C) [Narutaki 1999]; 0.01 mM for Lys-Pro-Ile-Arg-Phe-p-nitrophenylalanine-Arg-Leu (pH 3.5, 37°C) [Narutaki 1999]; 0.0101 mM for Lys-Pro-Ile-Glu-Phe-p-nitrophenylalanine-Arg-Ser (pH 3.5, 37°C) [Narutaki 1999]; 0.0106 mM for Lys-Pro-Ile-Thr-Phe-p-nitrophenylalanine-Arg-Leu (pH 3.5, 37°C) [Narutaki 1999]
KM in Pseudomonas sp.: 0.0106 mM for Lys-Pro-Ile-Asp-Phe-p-nitrophenylalanine-Arg-Leu (pH 3.5, 37°C) [Narutaki 1999]; 0.0111 mM for Lys-Pro-Ile-Glu-Phe-p-nitrophenylalanine-Arg-Leu (pH 3.5, 37°C) [Narutaki 1999]; 0.0115 mM for Lys-Pro-Val-Glu-Phe-p-nitrophenylalanine-Arg-Leu (pH 3.5, 37°C) [Narutaki 1999]; 0.0131 mM for Lys-Pro-Ile-Ala-Phe-p-nitrophenylalanine-Arg-Leu (pH 3.5, 37°C) [Narutaki 1999]; 0.0132 mM for Lys-Pro-Thr-Glu-Phe-p-nitrophenylalanine-Arg-Leu (pH 3.5, 37°C) [Narutaki 1999]; 0.014 mM for Lys-Pro-Ile-Glu-Phe-p-nitrophenylalanine-Ser-Leu (pH 3.5, 37°C) [Narutaki 1999]; 0.0153 mM for Lys-Pro-Ile-Glu-Phe-p-nitrophenylalanine-Ile-Leu (pH 3.5, 37°C) [Narutaki 1999]; 0.0162 mM for Lys-Pro-Gln-Glu-Phe-p-nitrophenylalanine-Arg-Leu (pH 3.5, 37°C) [Narutaki 1999]; 0.017 mM for Lys-Pro-Ile-Ile-Phe-p-nitrophenylalanine-Arg-Leu (pH 3.5, 37°C) [Narutaki 1999]; 0.0174 mM for Lys-Pro-Ala-Glu-Phe-p-nitrophenylalanine-Arg-Leu (pH 3.5, 37°C) [Narutaki 1999]; 0.0189 mM for Lys-Pro-Ile-Asn-Phe-p-nitrophenylalanine-Arg-Leu (pH 3.5, 37°C) [Narutaki 1999]; 0.0189 mM for Lys-Pro-Ile-Glu-Phe-p-nitrophenylalanine-Lys-Leu (pH 3.5, 37°C) [Narutaki 1999]; 0.0207 mM for Lys-Pro-Ile-Gln-Phe-p-nitrophenylalanine-Arg-Leu (pH 3.5, 37°C) [Narutaki 1999]; 0.0224 mM for Lys-Pro-Arg-Glu-Phe-p-nitrophenylalanine-Arg-Leu (pH 3.5, 37°C) [Narutaki 1999]; 0.0229 mM for Lys-Pro-Ile-His-Phe-p-nitrophenylalanine-Arg-Leu (pH 3.5, 37°C) [Narutaki 1999]; 0.0242 mM for Lys-Pro-Asp-Glu-Phe-p-nitrophenylalanine-Arg-Leu (pH 3.5, 37°C) [Narutaki 1999]; 0.0247 mM for Lys-Pro-Asn-Glu-Phe-p-nitrophenylalanine-Arg-Leu (pH 3.5, 37°C) [Narutaki 1999]; 0.0275 mM for Lys-Pro-Lys-Glu-Phe-p-nitrophenylalanine-Arg-Leu (pH 3.5, 37°C) [Narutaki 1999]; 0.0275 mM for Lys-Pro-Ile-Pro-Phe-p-nitrophenylalanine-Arg-Leu (pH 3.5, 37°C) [Narutaki 1999]; 0.028 mM for Lys-Pro-Ile-Glu-Phe-p-nitrophenylalanine-Val-Leu (pH 3.5, 37°C) [Narutaki 1999]; 0.0309 mM for Lys-Pro-Ile-Glu-Phe-p-nitrophenylalanine-Asn-Leu (pH 3.5, 37°C) [Narutaki 1999]; 0.0564 mM for Lys-Pro-Ile-Lys-Phe-p-nitrophenylalanine-Arg-Leu (pH 3.5, 37°C) [Narutaki 1999]; 0.0067 mM for Lys-Pro-Ala-Leu-Phe-p-nitrophenylalanine-Arg-Leu (pH 3.5, 37°C, mutant enzyme D124A) [Oyama 1999]; 0.0074 mM for Lys-Pro-Ala-Leu-Phe-p-nitrophenylalanine-Arg-Leu (pH 3.5, 37°C, wild-type enzyme) [Oyama 1999]; 0.0091 mM for Lys-Pro-Ala-Leu-Phe-p-nitrophenylalanine-Arg-Leu (pH 3.5, 37°C, mutant enzyme D265A) [Oyama 1999]; 0.0101 mM for Lys-Pro-Ala-Leu-Phe-p-nitrophenylalanine-Arg-Leu (pH 3.5, 37°C, mutant enzyme E217A) [Oyama 1999]
KM in Pseudomonas sp.: 0.0296 mM for Lys-Pro-Ala-Leu-Phe-p-nitrophenylalanine-Arg-Leu (pH 3.5, 37°C, mutant enzyme D225A) [Oyama 1999]; 0.149 mM for Lys-Pro-Ala-Leu-Phe-p-nitrophenylalanine-Arg-Leu (pH 3.5, 37°C, mutant enzyme D84A) [Oyama 1999]
kcat in Pseudomonas sp.: overview: turnover number of synthetic substrates [Oda 1992]; 0.0867 s-1 for Lys-Pro-Val-Ser-Tyr-4-nitrophenylalanine-Arg-Leu [Oda 1992]; 5.5 s-1 for Lys-Pro-Asn-Gln-Phe-4-nitrophenylalanine-Arg-Leu [Oda 1992]; 6.8 s-1 for Lys-Pro-Ala-Asp-Phe-4-nitrophenylalanine-Arg-Leu [Oda 1992]; 6.9 s-1 for Lys-Pro-Ile-Glu-Phe-(4-nitro)Phe-Arg-Leu [Oda 1992]; 14.7 s-1 for Lys-Pro-Ala-Lys-Phe-4-nitrophenylalanine-Arg-Leu [Oda 1992]; 73 s-1 for Mca-Lys-Pro-Pro-Leu-Glu-Tyr-Arg-Leu-Gly-Lys(DNP)-Gly [Wlodawer 2004]; 0.017 s-1 for Lys-Pro-Ile-Glu-Phe-p-nitrophenylalanine-Glu-Leu (pH 3.5, 37°C) [Narutaki 1999]; 0.031-0.51 s-1 for Lys-Pro-Thr-Glu-Phe-p-nitrophenylalanine-Arg-Leu (pH 3.5, 37°C) [Narutaki 1999]; 0.031-0.51 s-1 for Lys-Pro-Ile-Glu-Phe-p-nitrophenylalanine-Leu-Leu (pH 3.5, 37°C) [Narutaki 1999]; 0.04-1.97 s-1 for Lys-Pro-Ile-Asn-Phe-p-nitrophenylalanine-Arg-Leu (pH 3.5, 37°C) [Narutaki 1999]; 0.052-2.1 s-1 for Lys-Pro-Asp-Glu-Phe-p-nitrophenylalanine-Arg-Leu (pH 3.5, 37°C) [Narutaki 1999]; 0.052-2.1 s-1 for Lys-Pro-Ile-Glu-Phe-p-nitrophenylalanine-Arg-Tyr (pH 3.5, 37°C) [Narutaki 1999]; 0.5 s-1 for Lys-Pro-Ile-Glu-Phe-p-nitrophenylalanine-Asn-Leu (pH 3.5, 37°C) [Narutaki 1999]; 0.55 s-1 for Lys-Pro-Val-Glu-Phe-p-nitrophenylalanine-Arg-Leu (pH 3.5, 37°C) [Narutaki 1999]; 0.55 s-1 for Lys-Pro-Ile-Nle-Phe-p-nitrophenylalanine-Arg-Leu (pH 3.5, 37°C) [Narutaki 1999]; 0.55 s-1 for Lys-Pro-Ile-Ser-Phe-p-nitrophenylalanine-Arg-Leu (pH 3.5, 37°C) [Narutaki 1999]; 0.64 s-1 for Lys-Pro-Ile-Glu-Phe-p-nitrophenylalanine-Lys-Leu (pH 3.5, 37°C) [Narutaki 1999]; 1.5 s-1 for Lys-Pro-Lys-Glu-Phe-p-nitrophenylalanine-Arg-Leu (pH 3.5, 37°C) [Narutaki 1999]; 2.93 s-1 for Lys-Pro-Ile-His-Phe-p-nitrophenylalanine-Arg-Leu (pH 3.5, 37°C) [Narutaki 1999]; 3-6 s-1 for Lys-Pro-Ile-His-Phe-p-nitrophenylalanine-Arg-Leu (pH 3.5, 37°C) [Narutaki 1999]; 3.1 s-1 for Lys-Pro-Leu-Glu-Phe-p-nitrophenylalanine-Arg-Leu (pH 3.5, 37°C) [Narutaki 1999]; 3.13 s-1 for Lys-Pro-Glu-Glu-Phe-p-nitrophenylalanine-Arg-Leu (pH 3.5, 37°C) [Narutaki 1999]; 3.13 s-1 for Lys-Pro-Ile-Glu-Phe-p-nitrophenylalanine-Arg-Arg (pH 3.5, 37°C) [Narutaki 1999]; 3.3 s-1 for Lys-Pro-Ile-Glu-Phe-p-nitrophenylalanine-Val-Leu (pH 3.5, 37°C) [Narutaki 1999]; 3.3 s-1 for Lys-Pro-Ile-Glu-Phe-p-nitrophenylalanine-Ile-Leu (pH 3.5, 37°C) [Narutaki 1999]; 3.64 s-1 for Lys-Pro-Ile-Glu-Phe-p-nitrophenylalanine-Arg-Arg (pH 3.5, 37°C) [Narutaki 1999]; 3.7 s-1 for Lys-Pro-Ile-Glu-Phe-p-nitrophenylalanine-Arg-Leu (pH 3.5, 37°C) [Narutaki 1999]
kcat in Pseudomonas sp.: 3.82 s-1 for Lys-Pro-Glu-Glu-Phe-p-nitrophenylalanine-Arg-Leu (pH 3.5, 37°C) [Narutaki 1999]; 5.24 s-1 for Lys-Pro-Ile-Glu-Phe-p-nitrophenylalanine-Ile-Leu (pH 3.5, 37°C) [Narutaki 1999]; 5.38 s-1 for Lys-Pro-Ile-Glu-Phe-p-nitrophenylalanine-Val-Leu (pH 3.5, 37°C) [Narutaki 1999]; 6 s-1 for Lys-Pro-Ala-Glu-Phe-p-nitrophenylalanine-Arg-Leu (pH 3.5, 37°C) [Narutaki 1999]; 7.92 s-1 for Lys-Pro-Thr-Glu-Phe-p-nitrophenylalanine-Arg-Leu (pH 3.5, 37°C) [Narutaki 1999]; 8.38 s-1 for Lys-Pro-Ile-Glu-Phe-p-nitrophenylalanine-Leu-Leu (pH 3.5, 37°C) [Narutaki 1999]; 8.79 s-1 for Lys-Pro-Ile-Asn-Phe-p-nitrophenylalanine-Arg-Leu (pH 3.5, 37°C) [Narutaki 1999]; 9.68 s-1 for Lys-Pro-Asp-Glu-Phe-p-nitrophenylalanine-Arg-Leu (pH 3.5, 37°C) [Narutaki 1999]; 9.75 s-1 for Lys-Pro-Ile-Lys-Phe-p-nitrophenylalanine-Arg-Leu (pH 3.5, 37°C) [Narutaki 1999]; 9.87 s-1 for Lys-Pro-Ile-Glu-Phe-p-nitrophenylalanine-Arg-Tyr (pH 3.5, 37°C) [Narutaki 1999]; 10.4 s-1 for Lys-Pro-Ile-Gln-Phe-p-nitrophenylalanine-Arg-Leu (pH 3.5, 37°C) [Narutaki 1999]; 10.7 s-1 for Lys-Pro-Ile-Glu-Phe-p-nitrophenylalanine-Arg-Phe (pH 3.5, 37°C) [Narutaki 1999]; 10.9 s-1 for Lys-Pro-Ile-Glu-Phe-p-nitrophenylalanine-Arg-Ile (pH 3.5, 37°C) [Narutaki 1999]; 11.6 s-1 for Lys-Pro-Ile-Glu-Phe-p-nitrophenylalanine-Arg-Val (pH 3.5, 37°C) [Narutaki 1999]; 11.8 s-1 for Lys-Pro-Ile-Glu-Phe-p-nitrophenylalanine-Ser-Leu (pH 3.5, 37°C) [Narutaki 1999]; 12.5 s-1 for Lys-Pro-Ile-Arg-Phe-p-nitrophenylalanine-Arg-Leu (pH 3.5, 37°C) [Narutaki 1999]; 12.9 s-1 for Lys-Pro-Ile-Glu-Phe-p-nitrophenylalanine-Asn-Leu (pH 3.5, 37°C) [Narutaki 1999]; 14.8 s-1 for Lys-Pro-Val-Glu-Phe-p-nitrophenylalanine-Arg-Leu (pH 3.5, 37°C) [Narutaki 1999]; 14.8 s-1 for Lys-Pro-Ile-Nle-Phe-p-nitrophenylalanine-Arg-Leu (pH 3.5, 37°C) [Narutaki 1999]; 14.8 s-1 for Lys-Pro-Ile-Ser-Phe-p-nitrophenylalanine-Arg-Leu (pH 3.5, 37°C) [Narutaki 1999]; 15.5 s-1 for Lys-Pro-Ile-Glu-Phe-p-nitrophenylalanine-Arg-Ala (pH 3.5, 37°C) [Narutaki 1999]; 15.7 s-1 for Lys-Pro-Ile-Val-Phe-p-nitrophenylalanine-Arg-Leu (pH 3.5, 37°C) [Narutaki 1999]; 18.3 s-1 for Lys-Pro-Ile-Ile-Phe-p-nitrophenylalanine-Arg-Leu (pH 3.5, 37°C) [Narutaki 1999]; 19 s-1 for Lys-Pro-Ile-Glu-Phe-p-nitrophenylalanine-Ala-Leu (pH 3.5, 37°C) [Narutaki 1999]; 20.4 s-1 for Lys-Pro-Ser-Glu-Phe-p-nitrophenylalanine-Arg-Leu (pH 3.5, 37°C) [Narutaki 1999]; 20.9 s-1 for Lys-Pro-Ile-Asp-Phe-p-nitrophenylalanine-Arg-Leu (pH 3.5, 37°C) [Narutaki 1999]; 22.9 s-1 for Lys-Pro-Ile-Thr-Phe-p-nitrophenylalanine-Arg-Leu (pH 3.5, 37°C) [Narutaki 1999]
kcat in Pseudomonas sp.: 24.5 s-1 for Lys-Pro-Gln-Glu-Phe-p-nitrophenylalanine-Arg-Leu (pH 3.5, 37°C) [Narutaki 1999]; 27.2 s-1 for Lys-Pro-Ile-Leu-Phe-p-nitrophenylalanine-Arg-Leu (pH 3.5, 37°C) [Narutaki 1999]; 27.7 s-1 for Lys-Pro-Ile-Ala-Phe-p-nitrophenylalanine-Arg-Leu (pH 3.5, 37°C) [Narutaki 1999]; 29.3 s-1 for Lys-Pro-Ile-Pro-Phe-p-nitrophenylalanine-Arg-Leu (pH 3.5, 37°C) [Narutaki 1999]; 32.4 s-1 for Lys-Pro-Ile-Glu-Phe-p-nitrophenylalanine-Arg-Leu (pH 3.5, 37°C) [Narutaki 1999]; 33 s-1 for Lys-Pro-Ile-Glu-Phe-p-nitrophenylalanine-Asp-Leu (pH 3.5, 37°C) [Narutaki 1999]; 33.3 s-1 for Lys-Pro-Ile-Glu-Phe-p-nitrophenylalanine-Glu-Leu (pH 3.5, 37°C) [Narutaki 1999]; 40.7 s-1 for Lys-Pro-Ile-Glu-Phe-p-nitrophenylalanine-Arg-Asp (pH 3.5, 37°C) [Narutaki 1999]; 44.4 s-1 for Lys-Pro-Ile-Glu-Phe-p-nitrophenylalanine-Arg-Ser (pH 3.5, 37°C) [Narutaki 1999]; 47.1 s-1 for Lys-Pro-Asn-Glu-Phe-p-nitrophenylalanine-Arg-Leu (pH 3.5, 37°C) [Narutaki 1999]; 53.1 s-1 for Lys-Pro-Arg-Glu-Phe-p-nitrophenylalanine-Arg-Leu (pH 3.5, 37°C) [Narutaki 1999]; 54.1 s-1 for Lys-Pro-Ile-Glu-Phe-p-nitrophenylalanine-Lys-Leu (pH 3.5, 37°C) [Narutaki 1999]; 56.3 s-1 for Lys-Pro-Lys-Glu-Phe-p-nitrophenylalanine-Arg-Leu (pH 3.5, 37°C) [Narutaki 1999]; 57.6 s-1 for Lys-Pro-Ala-Glu-Phe-p-nitrophenylalanine-Arg-Leu (pH 3.5, 37°C) [Narutaki 1999]; 0.055 s-1 for Lys-Pro-Ala-Leu-Phe-p-nitrophenylalanine-Arg-Leu (pH 3.5, 37°C, mutant enzyme D84A) [Oyama 1999]; 7 s-1 for Lys-Pro-Ala-Leu-Phe-p-nitrophenylalanine-Arg-Leu (pH 3.5, 37°C, wild-type enzyme) [Oyama 1999]; 39 s-1 for Lys-Pro-Ala-Leu-Phe-p-nitrophenylalanine-Arg-Leu (pH 3.5, 37°C, mutant enzyme D124A) [Oyama 1999]; 56 s-1 for Lys-Pro-Ala-Leu-Phe-p-nitrophenylalanine-Arg-Leu (pH 3.5, 37°C, mutant enzyme E217A) [Oyama 1999]; 59.3 s-1 for Lys-Pro-Ala-Leu-Phe-p-nitrophenylalanine-Arg-Leu (pH 3.5, 37°C, wild-type enzyme) [Oyama 1999]; 59.5 s-1 for Lys-Pro-Ala-Leu-Phe-p-nitrophenylalanine-Arg-Leu (pH 3.5, 37°C, mutant enzyme D265A) [Oyama 1999]; 65.2 s-1 for Lys-Pro-Ala-Leu-Phe-p-nitrophenylalanine-Arg-Leu (pH 3.5, 37°C, mutant enzyme D225A) [Oyama 1999]
Source tissue in Pseudomonas sp.: culture filtrate [Oda 1987]
Post-translational modification in Pseudomonas sp.: less than 0.05% carbohydrate [Oda 1987]; proteolytic modification (N-terminal propeptide) [Wlodawer 2003]
Variants in Pseudomonas sp.: D124A (slightly lower proteinase activity than that of wild-type enzyme) [Oyama 1999]; D170A (mutant enzyme is not processed autocatalytically in Escherichia coli) [Oyama 1999]; D225A (mutant enzyme shows almost the same proteinase activity as wild-type enzyme) [Oyama 1999]; D254A (mutant enzyme shows almost the same proteinase activity as wild-type enzyme) [Oyama 1999]; D328A (mutant enzyme is not processed autocatalytically in Escherichia coli) [Oyama 1999]; D84A (proteinase activity is 0.2% of that of wild-type enzyme, mutant enzyme is very unstable) [Oyama 1999]; E217A (mutant enzyme shows almost the same proteinase activity as wild-type enzyme) [Oyama 1999]; E222A (mutant enzyme is not processed autocatalytically in Escherichia coli) [Oyama 1999]
Subunits in Pseudomonas sp.: monomer (1 * 42000, Pseudomonas sp., SDS-PAGE) [Oda 1987]
Molecular weight in Pseudomonas sp.: 42000 Da (Pseudomonas sp., gel filtration) [Oda 1987]
pH optimum in Pseudomonas sp.: 3 (acid-denatured hemoglobin, casein) [Oda 1987]
Temperature optimum in Pseudomonas sp.: 50 °C [Oda 1987]
pH stability in Pseudomonas sp.: 4-5.5 (15 h, 37°C, stable) [Oda 1987]
Thermal stability in Pseudomonas sp.: 45 °C (15 min, stable below) [Oda 1987]; 65 °C (complete loss of activity after 15 min) [Oda 1987]
Crystal structure in Pseudomonas sp.: high-resolution crystrallographic analysis of a complex of the enzyme with pseudo-iodotyrostatin [Wlodawer 2004]; crystal structure complexed with a number of inhibitors (tyrostatin, pseudo-tyrostatin, acetyl-Ile-Pro-Phe, acetyl-Ile-Ala-Phe, iodotyrostatin, pseudotyrostatin and chymostatin), have been solved and refined at high-level to atomic-level resolution [Wlodawer 2001a]; crystal structure solved by single-wavelength anomalous diffraction using the absorption peak of bromide anions. Structures of the uninhibited enzyme and of complexes with iodotyrosine are refined at 1.0-1.4 A resolution [Wlodawer 2001b]
Cloning in Pseudomonas sp.: expression in Escherichia coli [Oyama 1999]
Purification in Pseudomonas sp.: recombinant mutant enzymes D124A, D225A, D254A, E217A, D84A, D170A, D328A and E222A [Oyama 1999]
Names used in Pseudomonas sp.: PSCP [Wlodawer 2003, Wlodawer 2001a, Wlodawer 2001b]; pseudomonapepsin [Wlodawer 2003]; Pseudomonas serine-carboxyl proteinase [Wlodawer 2003]; sedolisin [Wlodawer 2003, Wlodawer 2004]; PCP [Ito 1999, Narutaki 1999, Oyama 1999]

Protein in Grifola frondosa: studied in [Suzuki 2005]
Substrates and products in Grifola frondosa: Hemoglobin + H2O -> ? [Suzuki 2005]; Milk casein + H2O -> ? [Suzuki 2005]; Oxidized insulin B-chain + H2O -> ? (hydrolysis of four bonds, F1-V2, A14-L15, G20-E21, F24-F25) [Suzuki 2005]
Inhibitors (-) in Grifola frondosa: not inhibitory: pepstatin, 1,10-phenanthroline, EDTA, N-ethylmaleimide [Suzuki 2005]; TPCK (0.1 mM, 14% inhibition) [Suzuki 2005]; Tyrostatin (0.5 mM, 15% inhibition) [Suzuki 2005]
Specific activity in Grifola frondosa: 4920 µmol/min/mg (pH 2.8, 40°C) [Suzuki 2005]
Source tissue in Grifola frondosa: fruit body [Suzuki 2005]
Post-translational modification in Grifola frondosa: glycoprotein (potential asparagine-linked glycosylation at posititons 231 and 487, preproprotein numbering) [Suzuki 2005]; proteolytic modification (sequence contains a prepropeptide of 235 amino acids, mature forms consists of 365 amino acids) [Suzuki 2005]
Subunits in Grifola frondosa: monomer (1 * 43000, SDS-PAGE) [Suzuki 2005]
Molecular weight in Grifola frondosa: 40000 Da (gel filtration) [Suzuki 2005]; 43000 Da (1 * 43000, SDS-PAGE) [Suzuki 2005]
pH optimum in Grifola frondosa: 2.8 (substrate milk casein) [Suzuki 2005]; 3 (substrate hemoglobin) [Suzuki 2005]
Temperature optimum in Grifola frondosa: 40 °C [Suzuki 2005]
Temperature range in Grifola frondosa: 60 °C (loss of activity) [Suzuki 2005]
pI in Grifola frondosa: 4.6 (isoelectric focusing) [Suzuki 2005]
Names used in Grifola frondosa: grifolisin [Suzuki 2005]

Protein in Pseudomonas sp. No. 101: No. 101 [Oda 1989, Oda 1987, Oda 1992]
Substrates and products in Pseudomonas sp. No. 101: Acid-denatured hemoglobin + H2O -> ? [Oda 1987]; casein + H2O -> ? [Oda 1987]; Lys-Pro-Ala-Asp-Phe-4-nitrophenylalanine-Arg-Leu + H2O -> Lys-Pro-Ala-Asp-Phe + 4-nitrophenylalanine-Arg-Leu [Oda 1992]; Lys-Pro-Ala-Lys-Leu-4-nitrophenylalanine-Arg-Leu + H2O -> Lys-Pro-Ala-Lys-Leu + 4-nitrophenylalanine-Arg-Leu [Oda 1992]; Lys-Pro-Ile-Glu-Phe-(4-nitro)Phe-Arg-Leu + H2O -> Lys-Pro-Ile-Glu-Phe + (4-nitro)Phe-Arg-Leu [Oda 1992]; substrate specificity against synthetic substrates: synthetic substrates with general structure P5-P4-P3-P2-P1*(4-nitro)Phe-Arg-Leu. The nature of the residue occupying the P2, P3 and P4 position as well as P1 position has strong influence on kinetic parameters [Oda 1992]; Ser-Pro-Ala-Lys-Phe-(4-nitro)Phe-Arg-Leu + H2O -> Ser-Pro-Ala-Lys-Phe + (4-nitro)Phe-Arg-Leu [Oda 1992]

Protein in Xanthomonas sp.: No. T-22 [Oda 1989]
Inhibitors (-) in Xanthomonas sp.: not: pepstatin [Oda 1989]; Tyrostatin [Oda 1989]

Protein in Scytalidium lignicola: studied in [Takahashi 2008]
Names used in Scytalidium lignicola: scytalidolisin [Takahashi 2008]; scytalidopepsin A [Takahashi 2008]

Protein in Xanthomonas sp. No. T-22: No. T-22 [Oda 1989]

References:
[Oda 1989] Oda, K.; Fukuda, Y.; Murao, S.; Uchida, K.; Kainosho, M. Novel proteinase inhibitor, tyrostatin, inhibiting some pepstatin-insensitive carboxyl proteinases (1989), Agric. Biol. Chem., 53, 405-415.
[Oda 1987] Oda, K.; Sugitani, M.; Fukuhara, K.; Murao, S. Purification and properties of a pepstatin-insensitive carboxyl proteinase from a gram-negative bacterium (1987), Biochim. Biophys. Acta, 923, 463-469.
[Oda 1992] Oda, K.; Nakatani, H.; Dunn, B.M. Substrate specificity and kinetic properties of pepstatin-insensitive carboxyl proteinase from Pseudomonas sp. No. 101 (1992), Biochim. Biophys. Acta, 1120, 208-214.
[Wlodawer 2003] Wlodawer, A.; Li, M.; Gustchina, A.; Oyama, H.; Dunn, B.M.; Oda, K. Structural and enzymatic properties of the sedolisin family of serine-carboxyl peptidases (2003), Acta Biochim. Pol., 50, 81-102.
[Wlodawer 2004] Wlodawer, A.; Li, M.; Gustchina, A.; Oyama, H.; Oda, K.; Beyer, B.B.; Clemente, J.; Dunn, B.M. Two inhibitor molecules bound in the active site of Pseudomonas sedolisin: a model for the bi-product complex following cleavage of a peptide substrate (2004), Biochem. Biophys. Res. Commun., 314, 638-645.
[Wlodawer 2001a] Wlodawer, A.; Li, M.; Gustchina, A.; Dauter, Z.; Uchida, K.; Oyama, H.; Goldfarb, N.E.; Dunn, B.M.; Oda, K. Inhibitor complexes of the Pseudomonas serine-carboxyl proteinase (2001), Biochemistry, 40, 15602-15611.
[Ito 1999] Ito, M.; Narutaki, S.; Uchida, K.; Oda, K. Identification of carboxyl residues in pepstatin-insensitive carboxyl proteinase from Pseudomonas sp. 101 that participate in catalysis and substrate binding (1999), J. Biochem., 125, 210-216.
[Narutaki 1999] Narutaki, S.; Dunn, B.M.; Oda, K. Subsite preferences of pepstatin-insensitive carboxyl proteinases from bacteria (1999), J. Biochem., 125, 75-81.
[Oyama 1999] Oyama, H.; Abe, S.I.; Ushiyama, S.; Takahashi, S.; Oda, K. Identification of catalytic residues of pepstatin-insensitive carboxyl proteinases from prokaryotes by site-directed mutagenesis (1999), J. Biol. Chem., 274, 27815-27822.
[Wlodawer 2001b] Wlodawer, A.; Li, M.; Dauter, Z.; Gustchina, A.; Uchida, K.; Oyama, H.; Dunn, B.M.; Oda, K. Carboxyl proteinase from Pseudomonas defines a novel family of subtilisin-like enzymes (2001), Nat. Struct. Biol., 8, 442-446.
[Suzuki 2005] Suzuki, N.; Nishibori, K.; Oodaira, Y.; Kitamura, S.; Michigami, K.; Nagata, K.; Tatara, Y.; Lee, B.R.; Ichishima, E. Grifolisin, a member of the sedolisin family produced by the fungus Grifola frondosa (2005), Phytochemistry, 66, 983-990.
[Takahashi 2008] Takahashi, K.; Oda, K. Structural evidence that scytalidolisin (formerly scytalidopepsin A) is a serine-carboxyl peptidase of the sedolisin family (2008), Biosci. Biotechnol. Biochem., 72, 2239-2242.
[Xu 2011] Xu, Q.; Yao, J.; Wlodawer, A.; Guo, H. Clarification of the mechanism of acylation reaction and origin of substrate specificity of the serine-carboxyl peptidase sedolisin through QM/MM free energy simulations (2011), J. Phys. Chem. B, 115, 2470-2476.